2 reactions in ModelSEED biochemistry, ordered through shared intermediates.

1. rxn41854 | unnamed reaction | S-Adenosyl-L-methionine + N1-hydroxy-roquefortine C <=> S-Adenosyl-homocysteine + H+ + roquefortine F
2. rxn43178 | unnamed reaction | O2 + Reduced flavin + roquefortine F <=> H2O + H+ + Flavin + neoxaline

These steps belong to the MetaCyc pathway neoxaline biosynthesis.
Classes: Alkaloid Biosynthesis; Nitrogen-Containing Secondary Compound Biosynthesis; Secondary Metabolite Biosynthesis
Contained in: superpathway of roquefortine, meleagrin and neoxaline biosynthesis